Organism: Homo sapiens

Ligands in cell-cell communication lists:
1. L-Glutamine: listed by MEBOCOST; metabolite transporter; PMID 26724577

Receptor: SLC38A3
Protein name: Sodium-coupled neutral amino acid transporter 3